MNXR135933: phosphatidylglycerol phosphate phosphatase (periplasm, n-C14:0)

Reaction: Phosphatidylglycerol didodecanoyl + phosphate = Phosphatidylglycerophosphate (didodecanoyl, n-C12:0) + H2O
Not balanced or not checked.
EC numbers: 3.1.3.27 (phosphatidylglycerophosphatase)

The same reaction in each source database:
- ModelSEED rxn09101 (phosphatidylglycerol phosphate phosphatase (periplasm, n-C14:0); PGPP120pp; phosphatidylglycerol phosphate phosphatase (n-C14:0)): H2O + Phosphatidylglycerophosphate didodecanoyl = Phosphate + H+ + Phosphatidylglycerol didodecanoyl
- ModelSEED rxn30051 (phosphatidylglycerol phosphate phosphatase (n-C14:0); PGPP120): H2O + Phosphatidylglycerophosphate didodecanoyl = Phosphate + H+ + Phosphatidylglycerol didodecanoyl
